Caption: Model showing the possible signaling pathway for CYP38-induced protection of photosystem II in Arabidopsis under high light stress condition.
Paper: ROS-mediated enhanced transcription of CYP38 promotes the plant tolerance to high light stress by suppressing GTPase activation of PsbO2. Yongqiang Wang, et al. Front Plant Sci. 2015;6:777. PMC4586435, F8
Pathway figure: Model showing the possible signaling pathway for CYP38-induced protection of photosystem II in Arabidopsis under high light stress condition
